BNIP3L (BCL2/adenovirus E1B 19kDa interacting protein 3-like)
Signalling relations curated in SPIKE. Organism: Homo sapiens.

Upstream: MIR221 inhibits (-) BNIP3L. Real-Time RT-PCR [Pineau 2010, PMID 20018759]
Upstream: TP53 activates (+) BNIP3L by transcription regulation. Automated transfer [Riley 2008, PMID 18431400]
Upstream: MYC inhibits (-) BNIP3L by transcription regulation. MYC putative target genes [Zeller 2006, PMID 17093053]
Upstream: SP1 activates (+) BNIP3L by transcription regulation [G?lvez 2006, PMID 16291751]
Upstream: FOXO3 activates (+) BNIP3L by transcription regulation [Real 2005, PMID 16166289]
Downstream: BNIP3L activates (+) ROS/RNS [Ding 2010, PMID 20573959]
Downstream: BNIP3L activates (+) GABARAPL1 by physical interaction [Novak 2010, PMID 20010802] [Schwarten 2009, PMID 19363302]
Downstream: BNIP3L activates (+) the Damaged mitochondria-PRKN interaction, acting on Damaged mitochondria [Ding 2010, PMID 20573959]
Downstream: BNIP3L inhibits (-) Damaged mitochondria by physical interaction. promotes mitophagy [Novak 2010, PMID 20010802]
Interacts with: BNIP3L (Y2H) [PMID 10381623, 16189514]; BNIP3L (Y2H) [PMID 10381623, 16189514]; BCL2 (Y2H) [PMID 17145710]; BCL2L1 (IP) [PMID 16189514]; BAD (Y2H) [PMID 9973195, 17145710]; DOK5 (IP) [PMID 16189514]; BNIP2 (Y2H) [PMID 10381623]; TMEM11 (IP) [PMID 16189514]; EWSR1 (IP) [PMID 16189514, 16713569]; BNIP3 (IP) [PMID 10381623, 16189514]; RINT1 (Y2H) [PMID 16169070, 17145710]